Pentose phosphate pathway in an organism that the file does not name
Subsystem of OptFlux repository model iCyp752, a genome-scale metabolic model of an organism that the file does not name. It holds 13 reactions and 14 genes.
The model file names no subsystems; reactions are grouped by the subsystem or pathway that their identifiers have in BiGG, VMH, KEGG or MetaCyc, so a group may be only a fragment of its pathway.

reaction | equation | compartment | EC | gene rule | PMID
D-Ribose 1,5-phosphomutase | Ribose 1-phosphate <-> ribose-5-phosphate | cytosol | 5.4.2.7 | PCC8801_3290 | -
ATP:D-ribose-5-phosphate pyrophosphotransferase | ATP + ribose-5-phosphate <-> H+ + AMP + PRPP | cytosol | 2.7.6.1 | PCC8801_2677 | -
D-Ribose-5-phosphate ketol-isomerase | ribose-5-phosphate <-> D-Ribulose5-phosphate | cytosol | 5.3.1.6 | PCC8801_4263 | -
6-Phospho-D-gluconate:NADP+ 2-oxidoreductase (decarboxylating) | NADP + 6-Phospho-D-gluconate <-> CO2 + NADPH + D-Ribulose5-phosphate | cytosol | 1.1.1.44 | PCC8801_2258 | -
D-Ribulose-5-phosphate 3-epimerase | D-Ribulose5-phosphate <-> D-Xylulose5-phosphate | cytosol | 5.1.3.1 | PCC8801_1619 | -
D-Xylulose 5-phosphate D-glyceraldehyde-3-phosphate-lyase | H+ + Phosphate + D-Xylulose5-phosphate -> H2O + Acetylphosphate + Glyceraldehyde3-phosphate | cytosol | 4.1.2.9 | PCC8801_2503 or PCC8801_1677 | -
Sedoheptulose-7-phosphate:D-glyceraldehyde-3-phosphate | Sedoheptulose7-phosphate + Glyceraldehyde3-phosphate <-> ribose-5-phosphate + D-Xylulose5-phosphate | cytosol | 2.2.1.1 | PCC8801_0843 | -
Sedoheptulose-7-phosphate:D-glyceraldehyde-3-phosphate | Sedoheptulose7-phosphate + Glyceraldehyde3-phosphate <-> D-fructose-6-phosphate + D-Erythrose4-phosphate | cytosol | 2.2.1.2 | PCC8801_4221 or PCC8801_2116 | -
2-Deoxy-D-ribose-5-phosphate acetaldehyde-lyase | deoxyribose-5-phosphate -> Acetaldehyde + Glyceraldehyde3-phosphate | cytosol | 4.1.2.4 | PCC8801_3526 | -
ATP:D-Gluconate 6-phosphotransferase | ATP + GLCN -> ADP + 6-Phospho-D-gluconate | cytosol | 2.7.1.12 | PCC8801_2577 | -
6-Phospho-D-glucono-1,5-lactone lactonohydrolase | H2O + 6-phospho-D-glucono-1-5-lactone -> H+ + 6-Phospho-D-gluconate | cytosol | 3.1.1.31 | PCC8801_1455 | -
2-dehydro-3-deoxy-D-gluconate-6-phosphate | 2-Keto-3-deoxy-6-phosphogluconate -> Pyruvate + Glyceraldehyde3-phosphate | cytosol | 4.1.2.14 | PCC8801_4339 | -
ATP:D-ribose 5-phosphotransferase | ATP + D-Ribose -> H+ + ADP + ribose-5-phosphate | cytosol | 2.7.1.15 | - | -